# schlank, CG3576 gene product from transcript CG3576-RA (Drosophila melanogaster)

Lipid-related gene in the LIPID MAPS Proteome Database (LMP008999). Gene ID 50392. UniProt Q9W423.

Synonyms: ['CG15898', 'CG3576', 'Dlag1', 'DLag1', 'DLAG1', 'Dmel\CG3576', 'l(1)G0061', 'l(1)G0365', 'l(1)G0489', 'lag1', 'Lag1', 'lon']
Map Location: 5E3-5E4
Similarity: Contains TLC (TRAM/LAG1/CLN8) domain.
Subcellular Location: Nucleus .
GO function: DNA binding (IEA); sphingosine N-acyltransferase activity (IDA)
GO process: ceramide biosynthetic process (IMP); negative regulation of lipid catabolic process (IMP); positive regulation of lipid biosynthetic process (IMP); SREBP signaling pathway (IMP); triglyceride metabolic process (IMP)
GO component: integral component of membrane (ISM); nucleus (IEA)
Domains: Homeobox domain; Homeodomain-like; Longevity assurance, LAG1/LAC1; TRAM/LAG1/CLN8 homology domain